Increased, Intracellular Calcium overload leads to Increase, Cell injury/death
Key event relationship 1862, AOP-Wiki
Upstream event: Increased, Intracellular Calcium overload
Downstream event: Increase, Cell injury/death

Taxa (evidence): zebrafish (high), mouse (high), rat (high)
Life stages: All life stages (high)
Sex: Unspecific (high)

Part of:
- Acetylcholinesterase Inhibition Leading to Neurodegeneration (AOP 281)

Description:
Intracellular calcium (Ca2+) increase can occur from influx through various ion channels (Choi, 1988). Overload of intracellular Ca2+ in the cytoplasm leads to endoplasmic reticulum stress, mitochondrial impairment, and overactivated calcium dependent enzymes such as kinases, phosphatases, proteases, lipases, and endonucleases causing cell damage (Faria et al., 2015, Kaur et al., 2014). Ca2+ elevation occurs shortly (before 1 hour) after exposure to certain toxic compounds (Deshpande et al., 2014).

Evidence collection:
Evidence was collected in multiple ways: literature searches of external databases, review of related KEs and KERS in the AOPWiki, and consultation with experts. Extensive literature searches were conducted in Scopus, Pubmed, and Google Scholar using keywords applicable to each KE, with an initial focus on zebrafish data to then focusing on rat data. Related KEs and KERs in the AOPWiki were also reviewed for relevant evidence and their sources. The “snowball method” was used to find additional articles, i.e., relevant citations within an article were obtained if they provided additional evidence. EndNote reference managing software was used to store results from the literature searches and when possible, a pdf of the manuscript was attached to each record. Papers were reviewed and categorized by whether they contained data to support one or more parts of the AOP. An Excel spreadsheet was used to record reviewed papers and any information worth noting.

Biological plausibility:
It is well known that Ca2+ signaling overload can trigger cell death mechanisms (Zhivotovsky and Orrenius, 2011). Calcium is also known to partially regulate apoptosis under normal conditions through Ca2+ dependent signaling to the mitochondria (Rodrigues et al., 2018).

Empirical evidence:
- Zebrafish models of severe, acute organophosphorus poisoning showed significant calcium signaling pathway changes, characterized by extensive necrosis in the central nervous system. Calcium chelators also reduced the occurrence of this phenotype (Faria et al., 2015).
- Mouse cortical cells showed a decrease in total glutamate-induced cell death when the exposure solution lacked Ca2+ (Choi, 1985).
-
Rat hippocampal neurons showed a significant positive correlation between an inability to restore resting intracellular calcium concentrations and cell death (Limbrick et al., 1995).
-
Cell death was significantly reduced in a low calcium solution in a low Mg2+ induced in vitro status epilepticus model of rat hippocampal neurons (Deshpande et al., 2008).
-
Neocortical neuron cultures of Swiss-Webster mice exposed to various glutamate receptor agonists showed a correlation between increasing intracellular calcium and increasing LDH release into the medium. Antagonizing NMDA receptors additionally showed both a reduction of intracellular calcium accumulation and LDH release in a dose-dependent manner (Hartley et al., 1993).

Uncertainties and inconsistencies:
Total understanding of the complex signaling involved with intracellular Ca2+ has not been fully explored, but there is plenty of evidence supporting the link between Ca2+ and cell death (Nagarkatti et al., 2009). There is also evidence that the pathway of increased Ca2+ makes a difference in the neurotoxicity of the Ca2+ influx, showing NMDAR mediated influx is more lethal compared to other Ca2+ channels (Lau and Tymianski, 2010).

Quantitative understanding:
Table 1: Summary of available quantitative data describing responses of cell injury/death to increased intracellular calcium overload. POX = paraoxon. Glu = glutamate.
Upstream Increased Intracellular Ca2+ Overload | Downstream Cell Injury/Death | Brief Summary | Species / Model | Reference | |
|
Fura-2 AM Fluorescence | Fluoro-Jade C (FJC) staining | Rats received POX injections and were monitored for seizure activity with EEG. Hippocampal neurons were collected at later times and measured for intracellular calcium concentrations. Slices of selected brain regions were stained and measured for cell death. | Male Sprague-Dawley rats (250-300g | 10-weeks) | Deshpande et al. (2014) | |
Fura-2 AM Fluorescence | Trypan blue (4% final concentration) | Time-series data of intracellular calcium measured through fluorescence and measurements of percent cell death in cultures exposed to Glu, both alone and with antagonists. | Cultured rat hippocampal neurons | Michaels and Rothman (1990) | |
Fura-2/AM, Fura-2/K+, Fura-2/dextran, BTC | 0.4% Trypan blue exclusion | Time-series data of intracellular calcium measured through a variety of fluorescence calcium indicators given an application of the selective agonists and measured percent neuronal death. | Neocortical neurons of Swiss-Webster mice | Hyrc et al. (1997) | |

Taxonomic applicability:
Ca2+ cell death is known to occur in both zebrafish and mice (Faria et al., 2015, Choi, 1985).

References:
Choi, D. W. 1985. Glutamate neurotoxicity in cortical cell culture is calcium dependent. Neuroscience Letters, 58, 293-297. DOI: https://doi.org/10.1016/0304-3940(85)90069-2.
Choi, D. W. 1988. Calcium-mediated neurotoxicity: relationship to specific channel types and role in ischemic damage. Trends Neurosci, 11, 465-9. DOI: 10.1016/0166-2236(88)90200-7.
Deshpande, L. S., Carter, D. S., Phillips, K. F., Blair, R. E. & DeLorenzo, R. J. 2014. Development of status epilepticus, sustained calcium elevations and neuronal injury in a rat survival model of lethal paraoxon intoxication. NeuroToxicology, 44, 17-26. DOI: 10.1016/j.neuro.2014.04.006.
Deshpande, L. S., Lou, J. K., Mian, A., Blair, R. E., Sombati, S., Attkisson, E. & DeLorenzo, R. J. 2008. Time course and mechanism of hippocampal neuronal death in an in vitro model of status epilepticus: role of NMDA receptor activation and NMDA dependent calcium entry. Eur J Pharmacol, 583, 73-83. DOI: 10.1016/j.ejphar.2008.01.025.
Faria, M., Garcia-Reyero, N., Padrós, F., Babin, P. J., Sebastián, D., Cachot, J., Prats, E., Arick Ii, M., Rial, E., Knoll-Gellida, A., Mathieu, G., Le Bihanic, F., Escalon, B. L., Zorzano, A., Soares, A. M. & Raldúa, D. 2015. Zebrafish Models for Human Acute Organophosphorus Poisoning. Sci Rep, 5, 15591. DOI: 10.1038/srep15591.
Hartley, D. M., Kurth, M. C., Bjerkness, L., Weiss, J. H. & Choi, D. W. 1993. Glutamate receptor-induced 45Ca2+ accumulation in cortical cell culture correlates with subsequent neuronal degeneration. J Neurosci, 13, 1993-2000. DOI: 10.1523/jneurosci.13-05-01993.1993.
Hyrc, K., Handran, S. D., Rothman, S. M. & Goldberg, M. P. 1997. Ionized intracellular calcium concentration predicts excitotoxic neuronal death: observations with low-affinity fluorescent calcium indicators. J Neurosci, 17, 6669-77. DOI: 10.1523/jneurosci.17-17-06669.1997.
Kaur, S., Singh, S., Chahal, K. S. & Prakash, A. 2014. Potential pharmacological strategies for the improved treatment of organophosphate-induced neurotoxicity. Canadian Journal of Physiology and Pharmacology, 92, 893-911. DOI: 10.1139/cjpp-2014-0113.
Lau, A. & Tymianski, M. 2010. Glutamate receptors, neurotoxicity and neurodegeneration. Pflugers Archiv European Journal of Physiology, 460, 525-542. DOI: 10.1007/s00424-010-0809-1.
Limbrick, D. D., Jr., Churn, S. B., Sombati, S. & DeLorenzo, R. J. 1995. Inability to restore resting intracellular calcium levels as an early indicator of delayed neuronal cell death. Brain Res, 690, 145-56. DOI: 10.1016/0006-8993(95)00552-2.
Michaels, R. L. & Rothman, S. M. 1990. Glutamate neurotoxicity in vitro: antagonist pharmacology and intracellular calcium concentrations. J Neurosci, 10, 283-92. DOI: 10.1523/jneurosci.10-01-00283.1990.
Nagarkatti, N., Deshpande, L. S. & DeLorenzo, R. J. 2009. Development of the calcium plateau following status epilepticus: role of calcium in epileptogenesis. Expert review of neurotherapeutics, 9, 813-824. DOI: 10.1586/ern.09.21.
Rodrigues, M. A., Gomes, D. A. & Nathanson, M. H. 2018. Calcium signaling in cholangiocytes: Methods, mechanisms, and effects. International Journal of Molecular Sciences, 19. DOI: 10.3390/ijms19123913.
Zhivotovsky, B. & Orrenius, S. 2011. Calcium and cell death mechanisms: A perspective from the cell death community. Cell Calcium, 50, 211-221. DOI: 10.1016/j.ceca.2011.03.003.